B cell receptor signaling pathway ( B cell receptor signaling ) (part 2 of 2)
Source: INOH, through Pathway Commons. Organism: Homo sapiens.
These relations were computed from reaction records, so a cited paper may support only one of the underlying steps. Where INOH names a whole class, such as kinases, every member is listed, tested or not.

Binary relations derived from the pathway's reactions:
Found in complexes with one another: IGHV3-13, IGKV1-16 [PMID 12461567].
Found in complexes with one another: IGHV3-13, IGKV1-17 [PMID 12461567].
Found in complexes with one another: IGHV3-13, IGKV1-33 [PMID 12461567].
Found in complexes with one another: IGHV3-13, IGKV1-39 [PMID 12461567].
Found in complexes with one another: IGHV3-13, IGKV1D-12 [PMID 12461567].
Found in complexes with one another: IGHV3-13, IGKV1D-16 [PMID 12461567].
Found in complexes with one another: IGHV3-13, IGKV1D-33 [PMID 12461567].
Found in complexes with one another: IGHV3-13, IGKV1D-39 [PMID 12461567].
Found in complexes with one another: IGHV3-13, IGKV2-30 [PMID 12461567].
Found in complexes with one another: IGHV3-13, IGKV2D-28 [PMID 12461567].
Found in complexes with one another: IGHV3-13, IGKV2D-40 [PMID 12461567].
Found in complexes with one another: IGHV3-13, IGKV3-11 [PMID 12461567].
Found in complexes with one another: IGHV3-13, IGKV3-15 [PMID 12461567].
Found in complexes with one another: IGHV3-13, IGKV3-20 [PMID 12461567].
Found in complexes with one another: IGHV3-13, IGKV4-1 [PMID 12461567].
Found in complexes with one another: IGHV3-13, IGKV5-2 [PMID 12461567].
Found in complexes with one another: IGHV3-13, IGLC1 [PMID 12461567].
Found in complexes with one another: IGHV3-13, IGLV1-40 [PMID 12461567].
Found in complexes with one another: IGHV3-13, IGLV1-44 [PMID 12461567].
Found in complexes with one another: IGHV3-13, IGLV1-47 [PMID 12461567].
Found in complexes with one another: IGHV3-13, IGLV1-51 [PMID 12461567].
Found in complexes with one another: IGHV3-13, IGLV2-11 [PMID 12461567].
Found in complexes with one another: IGHV3-13, IGLV2-14 [PMID 12461567].
Found in complexes with one another: IGHV3-13, IGLV2-23 [PMID 12461567].
Found in complexes with one another: IGHV3-13, IGLV2-8 [PMID 12461567].
Found in complexes with one another: IGHV3-13, IGLV3-1 [PMID 12461567].
Found in complexes with one another: IGHV3-13, IGLV3-19 [PMID 12461567].
Found in complexes with one another: IGHV3-13, IGLV3-21 [PMID 12461567].
Found in complexes with one another: IGHV3-13, IGLV3-25 [PMID 12461567].
Found in complexes with one another: IGHV3-13, IGLV3-27 [PMID 12461567].
Found in complexes with one another: IGHV3-13, IGLV6-57 [PMID 12461567].
Found in complexes with one another: IGHV3-13, IGLV7-43 [PMID 12461567].
Found in complexes with one another: IGHV3-23, IGKC [PMID 12461567].
Found in complexes with one another: IGHV3-23, IGKV1-16 [PMID 12461567].
Found in complexes with one another: IGHV3-23, IGKV1-17 [PMID 12461567].
Found in complexes with one another: IGHV3-23, IGKV1-33 [PMID 12461567].
Found in complexes with one another: IGHV3-23, IGKV1-39 [PMID 12461567].
Found in complexes with one another: IGHV3-23, IGKV1-5 [PMID 12461567].
Found in complexes with one another: IGHV3-23, IGKV1D-16 [PMID 12461567].
Found in complexes with one another: IGHV3-23, IGKV1D-33 [PMID 12461567].
Found in complexes with one another: IGHV3-23, IGKV1D-39 [PMID 12461567].
Found in complexes with one another: IGHV3-23, IGKV2-30 [PMID 12461567].
Found in complexes with one another: IGHV3-23, IGKV2D-28 [PMID 12461567].
Found in complexes with one another: IGHV3-23, IGKV2D-40 [PMID 12461567].
Found in complexes with one another: IGHV3-23, IGKV3-11 [PMID 12461567].
Found in complexes with one another: IGHV3-23, IGKV3-15 [PMID 12461567].
Found in complexes with one another: IGHV3-23, IGKV3-20 [PMID 12461567].
Found in complexes with one another: IGHV3-23, IGKV4-1 [PMID 12461567].
Found in complexes with one another: IGHV3-23, IGKV5-2 [PMID 12461567].
Found in complexes with one another: IGHV3-23, IGLC1 [PMID 12461567].
Found in complexes with one another: IGHV3-23, IGLV1-40 [PMID 12461567].
Found in complexes with one another: IGHV3-23, IGLV1-44 [PMID 12461567].
Found in complexes with one another: IGHV3-23, IGLV1-47 [PMID 12461567].
Found in complexes with one another: IGHV3-23, IGLV1-51 [PMID 12461567].
Found in complexes with one another: IGHV3-23, IGLV2-11 [PMID 12461567].
Found in complexes with one another: IGHV3-23, IGLV2-14 [PMID 12461567].
Found in complexes with one another: IGHV3-23, IGLV2-23 [PMID 12461567].
Found in complexes with one another: IGHV3-23, IGLV2-8 [PMID 12461567].
Found in complexes with one another: IGHV3-23, IGLV3-1 [PMID 12461567].
Found in complexes with one another: IGHV3-23, IGLV3-19 [PMID 12461567].
Found in complexes with one another: IGHV3-23, IGLV3-21 [PMID 12461567].
Found in complexes with one another: IGHV3-23, IGLV3-25 [PMID 12461567].
Found in complexes with one another: IGHV3-23, IGLV3-27 [PMID 12461567].
Found in complexes with one another: IGHV3-23, IGLV6-57 [PMID 12461567].
Found in complexes with one another: IGHV3-23, IGLV7-43 [PMID 12461567].
Found in complexes with one another: IGHV3-30, IGKC [PMID 12461567].
Found in complexes with one another: IGHV3-30, IGKV1-16 [PMID 12461567].
Found in complexes with one another: IGHV3-30, IGKV1-17 [PMID 12461567].
Found in complexes with one another: IGHV3-30, IGKV1-33 [PMID 12461567].
Found in complexes with one another: IGHV3-30, IGKV1-39 [PMID 12461567].
Found in complexes with one another: IGHV3-30, IGKV1-5 [PMID 12461567].
Found in complexes with one another: IGHV3-30, IGKV1D-12 [PMID 12461567].
Found in complexes with one another: IGHV3-30, IGKV1D-33 [PMID 12461567].
Found in complexes with one another: IGHV3-30, IGKV1D-39 [PMID 12461567].
Found in complexes with one another: IGHV3-30, IGKV2-30 [PMID 12461567].
Found in complexes with one another: IGHV3-30, IGKV2D-28 [PMID 12461567].
Found in complexes with one another: IGHV3-30, IGKV2D-40 [PMID 12461567].
Found in complexes with one another: IGHV3-30, IGKV3-11 [PMID 12461567].
Found in complexes with one another: IGHV3-30, IGKV3-15 [PMID 12461567].
Found in complexes with one another: IGHV3-30, IGKV3-20 [PMID 12461567].
Found in complexes with one another: IGHV3-30, IGKV4-1 [PMID 12461567].
Found in complexes with one another: IGHV3-30, IGKV5-2 [PMID 12461567].
Found in complexes with one another: IGHV3-30, IGLC1 [PMID 12461567].
Found in complexes with one another: IGHV3-30, IGLV1-40 [PMID 12461567].
Found in complexes with one another: IGHV3-30, IGLV1-44 [PMID 12461567].
Found in complexes with one another: IGHV3-30, IGLV1-47 [PMID 12461567].
Found in complexes with one another: IGHV3-30, IGLV1-51 [PMID 12461567].
Found in complexes with one another: IGHV3-30, IGLV2-11 [PMID 12461567].
Found in complexes with one another: IGHV3-30, IGLV2-14 [PMID 12461567].
Found in complexes with one another: IGHV3-30, IGLV2-23 [PMID 12461567].
Found in complexes with one another: IGHV3-30, IGLV2-8 [PMID 12461567].
Found in complexes with one another: IGHV3-30, IGLV3-1 [PMID 12461567].
Found in complexes with one another: IGHV3-30, IGLV3-19 [PMID 12461567].
Found in complexes with one another: IGHV3-30, IGLV3-21 [PMID 12461567].
Found in complexes with one another: IGHV3-30, IGLV3-25 [PMID 12461567].
Found in complexes with one another: IGHV3-30, IGLV3-27 [PMID 12461567].
Found in complexes with one another: IGHV3-30, IGLV6-57 [PMID 12461567].
Found in complexes with one another: IGHV3-30, IGLV7-43 [PMID 12461567].
Found in complexes with one another: IGHV3-48, IGKC [PMID 12461567].
Found in complexes with one another: IGHV3-48, IGKV1-16 [PMID 12461567].
Found in complexes with one another: IGHV3-48, IGKV1-17 [PMID 12461567].
Found in complexes with one another: IGHV3-48, IGKV1-33 [PMID 12461567].
Found in complexes with one another: IGHV3-48, IGKV1-39 [PMID 12461567].
Found in complexes with one another: IGHV3-48, IGKV1-5 [PMID 12461567].
Found in complexes with one another: IGHV3-48, IGKV1D-12 [PMID 12461567].
Found in complexes with one another: IGHV3-48, IGKV1D-16 [PMID 12461567].
Found in complexes with one another: IGHV3-48, IGKV1D-39 [PMID 12461567].
Found in complexes with one another: IGHV3-48, IGKV2-30 [PMID 12461567].
Found in complexes with one another: IGHV3-48, IGKV2D-28 [PMID 12461567].
Found in complexes with one another: IGHV3-48, IGKV2D-40 [PMID 12461567].
Found in complexes with one another: IGHV3-48, IGKV3-11 [PMID 12461567].
Found in complexes with one another: IGHV3-48, IGKV3-15 [PMID 12461567].
Found in complexes with one another: IGHV3-48, IGKV3-20 [PMID 12461567].
Found in complexes with one another: IGHV3-48, IGKV4-1 [PMID 12461567].
Found in complexes with one another: IGHV3-48, IGKV5-2 [PMID 12461567].
Found in complexes with one another: IGHV3-48, IGLC1 [PMID 12461567].
Found in complexes with one another: IGHV3-48, IGLV1-40 [PMID 12461567].
Found in complexes with one another: IGHV3-48, IGLV1-44 [PMID 12461567].
Found in complexes with one another: IGHV3-48, IGLV1-47 [PMID 12461567].
Found in complexes with one another: IGHV3-48, IGLV1-51 [PMID 12461567].
Found in complexes with one another: IGHV3-48, IGLV2-11 [PMID 12461567].
Found in complexes with one another: IGHV3-48, IGLV2-14 [PMID 12461567].
Found in complexes with one another: IGHV3-48, IGLV2-23 [PMID 12461567].
Found in complexes with one another: IGHV3-48, IGLV2-8 [PMID 12461567].
Found in complexes with one another: IGHV3-48, IGLV3-1 [PMID 12461567].
Found in complexes with one another: IGHV3-48, IGLV3-19 [PMID 12461567].
Found in complexes with one another: IGHV3-48, IGLV3-21 [PMID 12461567].
Found in complexes with one another: IGHV3-48, IGLV3-25 [PMID 12461567].
Found in complexes with one another: IGHV3-48, IGLV3-27 [PMID 12461567].
Found in complexes with one another: IGHV3-48, IGLV6-57 [PMID 12461567].
Found in complexes with one another: IGHV3-48, IGLV7-43 [PMID 12461567].
Found in complexes with one another: IGHV3-7, IGKC [PMID 12461567].
Found in complexes with one another: IGHV3-7, IGKV1-16 [PMID 12461567].
Found in complexes with one another: IGHV3-7, IGKV1-17 [PMID 12461567].
Found in complexes with one another: IGHV3-7, IGKV1-33 [PMID 12461567].
Found in complexes with one another: IGHV3-7, IGKV1-39 [PMID 12461567].
Found in complexes with one another: IGHV3-7, IGKV1-5 [PMID 12461567].
Found in complexes with one another: IGHV3-7, IGKV1D-12 [PMID 12461567].
Found in complexes with one another: IGHV3-7, IGKV1D-16 [PMID 12461567].
Found in complexes with one another: IGHV3-7, IGKV1D-33 [PMID 12461567].
Found in complexes with one another: IGHV3-7, IGKV2-30 [PMID 12461567].
Found in complexes with one another: IGHV3-7, IGKV2D-28 [PMID 12461567].
Found in complexes with one another: IGHV3-7, IGKV2D-40 [PMID 12461567].
Found in complexes with one another: IGHV3-7, IGKV3-11 [PMID 12461567].
Found in complexes with one another: IGHV3-7, IGKV3-15 [PMID 12461567].
Found in complexes with one another: IGHV3-7, IGKV3-20 [PMID 12461567].
Found in complexes with one another: IGHV3-7, IGKV4-1 [PMID 12461567].
Found in complexes with one another: IGHV3-7, IGKV5-2 [PMID 12461567].
Found in complexes with one another: IGHV3-7, IGLC1 [PMID 12461567].
Found in complexes with one another: IGHV3-7, IGLV1-40 [PMID 12461567].
Found in complexes with one another: IGHV3-7, IGLV1-44 [PMID 12461567].
Found in complexes with one another: IGHV3-7, IGLV1-47 [PMID 12461567].
Found in complexes with one another: IGHV3-7, IGLV1-51 [PMID 12461567].
Found in complexes with one another: IGHV3-7, IGLV2-11 [PMID 12461567].
Found in complexes with one another: IGHV3-7, IGLV2-14 [PMID 12461567].
Found in complexes with one another: IGHV3-7, IGLV2-23 [PMID 12461567].
Found in complexes with one another: IGHV3-7, IGLV2-8 [PMID 12461567].
Found in complexes with one another: IGHV3-7, IGLV3-1 [PMID 12461567].
Found in complexes with one another: IGHV3-7, IGLV3-19 [PMID 12461567].
Found in complexes with one another: IGHV3-7, IGLV3-21 [PMID 12461567].
Found in complexes with one another: IGHV3-7, IGLV3-25 [PMID 12461567].
Found in complexes with one another: IGHV3-7, IGLV3-27 [PMID 12461567].
Found in complexes with one another: IGHV3-7, IGLV6-57 [PMID 12461567].
Found in complexes with one another: IGHV3-7, IGLV7-43 [PMID 12461567].
Found in complexes with one another: IGHV4-39, IGKC [PMID 12461567].
Found in complexes with one another: IGHV4-39, IGKV1-16 [PMID 12461567].
Found in complexes with one another: IGHV4-39, IGKV1-17 [PMID 12461567].
Found in complexes with one another: IGHV4-39, IGKV1-33 [PMID 12461567].
Found in complexes with one another: IGHV4-39, IGKV1-39 [PMID 12461567].
Found in complexes with one another: IGHV4-39, IGKV1-5 [PMID 12461567].
Found in complexes with one another: IGHV4-39, IGKV1D-12 [PMID 12461567].
Found in complexes with one another: IGHV4-39, IGKV1D-16 [PMID 12461567].
Found in complexes with one another: IGHV4-39, IGKV1D-33 [PMID 12461567].
Found in complexes with one another: IGHV4-39, IGKV1D-39 [PMID 12461567].
Found in complexes with one another: IGHV4-39, IGKV2D-28 [PMID 12461567].
Found in complexes with one another: IGHV4-39, IGKV2D-40 [PMID 12461567].
Found in complexes with one another: IGHV4-39, IGKV3-11 [PMID 12461567].
Found in complexes with one another: IGHV4-39, IGKV3-15 [PMID 12461567].
Found in complexes with one another: IGHV4-39, IGKV3-20 [PMID 12461567].
Found in complexes with one another: IGHV4-39, IGKV4-1 [PMID 12461567].
Found in complexes with one another: IGHV4-39, IGKV5-2 [PMID 12461567].
Found in complexes with one another: IGHV4-39, IGLC1 [PMID 12461567].
Found in complexes with one another: IGHV4-39, IGLV1-40 [PMID 12461567].
Found in complexes with one another: IGHV4-39, IGLV1-44 [PMID 12461567].
Found in complexes with one another: IGHV4-39, IGLV1-47 [PMID 12461567].
Found in complexes with one another: IGHV4-39, IGLV1-51 [PMID 12461567].
Found in complexes with one another: IGHV4-39, IGLV2-11 [PMID 12461567].
Found in complexes with one another: IGHV4-39, IGLV2-14 [PMID 12461567].
Found in complexes with one another: IGHV4-39, IGLV2-23 [PMID 12461567].
Found in complexes with one another: IGHV4-39, IGLV2-8 [PMID 12461567].
Found in complexes with one another: IGHV4-39, IGLV3-1 [PMID 12461567].
Found in complexes with one another: IGHV4-39, IGLV3-19 [PMID 12461567].
Found in complexes with one another: IGHV4-39, IGLV3-21 [PMID 12461567].
Found in complexes with one another: IGHV4-39, IGLV3-25 [PMID 12461567].
Found in complexes with one another: IGHV4-39, IGLV3-27 [PMID 12461567].
Found in complexes with one another: IGHV4-39, IGLV6-57 [PMID 12461567].
Found in complexes with one another: IGHV4-39, IGLV7-43 [PMID 12461567].
Found in complexes with one another: CD19, PIK3CA, PIK3R1 [PMID 7528218, 10372961, 10508235, 11114738, 13678960, 14681455 and 8 more].
Found in complexes with one another: CD19, PIK3CB, PIK3R2 [PMID 10372961, 10508235, 14681455, 15996891, 16307172, 16621671 and 4 more].
Found in complexes with one another: CD19, PIK3CD, PIK3R1 [PMID 10372961, 10508235, 11114738, 13678960, 14681455, 15689573 and 6 more].
Found in complexes with one another: BLNK, GRB2, PLCG2, SYK, VAV1 [PMID 9489702, 10469124].
Found in complexes with one another: DAPP1, PLCG2.
Found in complexes with one another: PIK3CB, PIK3R1 [PMID 10372961, 10508235, 11114738, 13678960, 14681455, 15689573 and 7 more].
Found in complexes with one another: PIK3CA, PIK3R2 [PMID 10372961, 10508235, 14681455, 15996891, 16307172, 16621671 and 4 more].
Found in complexes with one another: PIK3CD, PIK3R2 [PMID 9113989, 10372961, 10508235, 14681455, 15996891, 16307172 and 4 more].